Drug group: Tomivosertib
KEGG drug group DG03019

[Members]
* D11452  Tomivosertib (USAN/INN)
* D11481  Tomivosertib hydrochloride (USAN)
